LGR6: pathway-derived functional interactions
Reactome functional interaction network. Organism: Homo sapiens.

LGR6 acts on [catalysis, shared input] RPS27A, UBA52, UBB, UBC.
LGR6 is functionally linked, without direction, to [same complex, shared input] RNF43, RSPO1, RSPO2, RSPO3, RSPO4, ZNRF3.